Category: Glycogen storage disease
Organism: Homo sapiens
Source: UniProt keyword, keyword

Members (22):
AGL, ALDOA, ENO3, EPM2A, G6PC1, GAA, GBE1, GYG1, GYS2, LAMP2, LDHA, PFKM, PGAM2, PGM1, PHKA1, PHKA2, PHKB, PHKG2, PRKAG2, PYGL, PYGM, SLC37A4